RHEA:57092: S-(methylsulfanyl)glutathione + AH2 = methanethiol + glutathione + A

Left side:
- S-(methylsulfanyl)glutathione [S-methylthio glutathione(1−)]: CHEBI:141468; formula C11H18N3O6S2, charge -1; SMILES CSSC[C@H](NC(=O)CC[C@H]([NH3+])C(=O)[O-])C(=O)NCC(=O)[O-]
- AH2 [hydrogen donor]: CHEBI:17499; formula H2R, charge 0; SMILES [H]*[H]
Right side:
- methanethiol: CHEBI:16007; formula CH4S, charge 0; SMILES CS
- glutathione [glutathionate(1−)]: CHEBI:57925; formula C10H16N3O6S, charge -1; SMILES [NH3+][C@@H](CCC(=O)N[C@@H](CS)C(=O)NCC(=O)[O-])C(=O)[O-]
- A [hydrogen acceptor]: CHEBI:13193; formula R, charge 0; SMILES *
Reaction SMILES (left to right): CSSC[C@H](NC(=O)CC[C@H]([NH3+])C(=O)[O-])C(=O)NCC(=O)[O-].[H]*[H]>>CS.[NH3+][C@@H](CCC(=O)N[C@@H](CS)C(=O)NCC(=O)[O-])C(=O)[O-].*
Status: approved, chemically balanced.

Enzymes curated in Swiss-Prot (1 proteins, 1 organisms):
- Rhodospirillum rubrum (strain ATCC 11170 / ATH 1.1.1 / DSM 467 / LMG 4362 / NCIMB 8255 / S1): cupin, 1-methylthio-D-xylulose 5-phosphate methylsulfurylase (Q2RSU5; physiological direction left-to-right; experimental; PMID:23035785, PMID:23042035)

Literature: PMID:23042035, PMID:25705145, PMID:29636438
